Organism: Homo sapiens

Regulation collected from pathway and interaction resources:
- NOS1 (Nitric oxide synthase 1) activates [this gene product] [HPRD, KEGG, Wang; PMID 11086993]
- HIF1A (Hypoxia-inducible factor 1-alpha) regulates transcription of [this gene product] [HTRIdb; PMID 19828020]
- NR3C1 (Glucocorticoid receptor) induces transcription of [this gene product] [ExTRI, NTNU.Curated; PMID 22700767]
- STAT5B (Signal transducer and activator of transcription 5B) induces transcription of [this gene product] [ExTRI, NTNU.Curated; PMID 22700767]
- Binding partners, no direction known: EPHB2 [KEGG]; GNAI1 [HPRD, KEGG, SPIKE; PMID 10840027, 11842095, 16189514]; GNAI2 [HPRD, SPIKE; PMID 10471929, 10840027, 16189514]; GNB1 [HPRD, Lit-BM-17; PMID 16225846]; MAPK1 [KEGG]; MATR3 [HuRI, IntAct; PMID 25416956, 32296183]; NOS1AP [HPRD, KEGG, Lit-BM-17; PMID 11086993]; NR3C1 [Cui2007, Wang]; PGR [KEGG]; PLSCR1 [HPRD, SPIKE; PMID 16189514, 16713569]; RBMY1F [HuRI, IntAct; PMID 25416956, 32296183]; SRF [Cui2007, Wang]; TMEM37 [KEGG]

Intercellular roles and location: intracellular, plasma membrane

Target: RASD1
Identifier: Q9Y272
Protein name: Dexamethasone-induced Ras-related protein 1